# Kallikrein-1E2 (gene KLK1E2, UniProt Q6H321, HMDBP13676); also called Glandular kallikrein, HPK

Organism: Equus caballus
EC: 3.4.21.35
Specific function: Glandular kallikreins cleave Met-Lys and Arg-Ser bonds in kininogen to release Lys-bradykinin.
Domains: Trypsin (PF00089)

## Associated metabolites
Kallidin

## Pathways
Endocrine and other factor-regulated calcium reabsorption (map04961); Renin-angiotensin system (map04614)

## Gene Ontology
Biological process: zymogen activation; regulation of systemic arterial blood pressure
Cellular component: extracellular region; secretory granule
Molecular function: serine-type endopeptidase activity

## References
PMID 15203212, PMID 12217694